Pathway figure: Summary of the protective effects of protocatechuic acid in bleomycin-induced pulmonary remodeling and fibrosis in rats
Paper: Investigation into the protective effects of protocatechuic acid in bleomycin-induced pulmonary remodeling and fibrosis in rats: role of MMP-2/TIMP-1 and CTGF/NOX4 pathway. Rania Elgohary, et al. Naunyn Schmiedebergs Arch Pharmacol. 2025 Jul 10;399(1). PMC12894196, F7
Possible Homo sapiens genes, matched automatically to the figure's text: TNF, MMP2, NOX4

Caption: A summary of the protective effects of protocatechuic acid in bleomycin-induced pulmonary remodeling and fibrosis in rats. Role of MMP-2/TIMP-1 and CTGF/NOX4 pathway. Protocatechuic (PCA), malondialdehyde (MDA), glutathione (GSH), collagen I (COL I), alpha-smooth muscle actin (α-SMA), metalloproteinase-2 (MMP2), tissue inhibitors of metalloproteinase-1 (TIMP-1), tumor necrosis factor-alpha (TNF-α), transforming growth factor (TGF-β), NADPH oxidase 4 (NOX4), connective tissue growth factor (CTGF), and endothelin-1 (ET-1)
